Reaction: L-tyrosine zwitterion (CHEBI:58315) => 3-amino-3-(4-hydroxyphenyl)propanoic acid zwitterion (CHEBI:57956)

Catalytic residues:
- Tyr63 (Tyr63 in PDB 2rjr chain A, CATH 1.10.275.10): hydrogen bond acceptor, hydrogen bond donor, proton acceptor, proton donor
- Gly70 (Gly70 in PDB 2rjr chain A, CATH 1.10.275.10), main-N: electrostatic stabiliser, hydrogen bond donor

Mechanism proposal 1 (rating 3 of 3): This mechanism represents the amino-MIO adduct path. Here, the amine of the substrate initiates a nucleophilic attack on the 4-ene carbon of the cofactor. Tyr63 acts as a general acid/base which initiates the elimnation that results in the aminated cofactor and coumarate. Collapse of the oxyanion results in a nucleophilic attack on the coumarate intermediate in an addition reaction forming the final product and concomitant deprotonation of Tyr63.
Step 1. The amine of the substrate tyrosine initiates a nucleophilic attack upon the 4-ene carbon of the MIO cofator, resulting in double bond rearrangement and the formation of an oxyanion.
Step 2. Tyr63 deprotonates the covalently bound tyrosine substrate initiating an elimination that results in the aminated cofactor and coumarate.
Step 3. The oxyanion collapses, eliminating the ammonia group, which initiates a nucleophilic attack on the coumarate intermediate in an addition reaction with concomitant deprotonation of Tyr63
Chemical components: bimolecular nucleophilic addition, enzyme-substrate complex formation, native state of cofactor regenerated, intermediate terminated, bimolecular elimination, overall product formed, enzyme-substrate complex cleavage, unimolecular elimination by the conjugate base, intermediate collapse, cofactor used, overall reactant used, intermediate formation, native state of enzyme regenerated
References: (PMID:18052279); (PMID:17516659)

Mechanism proposal 2 (rating 1 of 3): In this alternative mechanism the aromatic ring of the substrate initiates nucleophilic attack on the 4-ene group of the cofactor, resulting in a carbocation intermediate in the aromatic ring and an oxyanion intermediate in the cofactor. Tyr63 acts as a general acid/base catalyst resulting in the carbocation being neutralized which leads to the elimination of ammonia and collapse of the substrate cofactor complex. The re-addition of ammnoia on to the substare leads to the formation of the final product along with the concomitant deprotonation of Tyr63.
Step 1. The aromatic ring of the substrate tyrosine initiates a nucleophilic attack upon the 4-ene carbon of the MIO cofator, resulting in double bond rearrangement and the formation of an oxyanion on the cofactor and the formation of a carbocation in the aromatic ring.
Step 2. Tyr63 deprotonates the substrate tyrosine, resulting in a C=C bond being formed and the neutralization of the carbocation.
Step 3. The covalent bond between the cofactor and substrate is broken leading to the rearrangement of the C=C bonds which results in ammonia being eliminated.
Step 4. The ammonia attacks the newly formed C=C double bond of the substrate in an addition reaction with concomitant deprotonation of Tyr63.
Chemical components: bimolecular nucleophilic addition, enzyme-substrate complex formation, michael addition, native state of cofactor regenerated, intermediate terminated, overall product formed, native state of enzyme regenerated, enzyme-substrate complex cleavage, aromatic intramolecular elimination, aromatic bimolecular electrophilic addition, cofactor used, overall reactant used, intermediate formation, proton transfer
References: (PMID:18052279)

The enzyme is tyrosine 2,3-aminomutase (EC 5.4.3.6), M-CSA entry 245. Reference protein:  (Q8GMG0) of Streptomyces globisporus.
Tyrosine 2,3-aminomutase catalyses the MIO-dependent deamination of L-tyrosine to form the corresponding alpha,beta-unsaturated acid (S)-beta-tyrosine. This reaction forms part of the biosynthesis of the enediyne antitumour antibiotic C-1027. The MIO (3,5-dihydro-5-methylidene-4H-imidazol-4-one) cofactor is formed autocatalytically by cyclization and dehydration of the three amino-acid residues alanine, serine and glycine.
